MNXR106031: Major Facilitator(MFS)

Reaction: (R)-3-hydroxybutanoate (MNXM1104965) [side 1] + (S)-lactate (MNXM1371363) [side 2] = (R)-3-hydroxybutanoate (MNXM1104965) [side 2] + (S)-lactate (MNXM1371363) [side 1]
Mass and charge balanced. Transport between compartments.
Compounds:
- (R)-3-hydroxybutanoate (MNXM1104965; chebi:10983), C4H7O3, charge -1, SMILES C[C@@H](O)CC(=O)[O-]
- (S)-lactate (MNXM1371363; chebi:16651), C3H5O3, charge -1, SMILES C[C@H](O)C(=O)[O-]
EC numbers: 2.A.1.13.1

The same reaction in each source database:
- BiGG r2129 (Major Facilitator(MFS)): L-Lactate [cytosol] + (R)-3-Hydroxybutanoate [extracellular] = L-Lactate [extracellular] + (R)-3-Hydroxybutanoate [cytosol]
- VMH r2129: (R)-3-hydroxybutyrate [cytosol] + L-lactate [extracellular] => (R)-3-hydroxybutyrate [extracellular] + L-lactate [cytosol]
